Viridiplantae: enzymatic reactions outside pathways, EC 4.1

Source: PlantCyc

Reactions:
- 7,8-dihydromonapterin => glycolaldehyde + 6-(hydroxymethyl)-7,8-dihydropterin (EC 4.1.2.25; RXN-10857)
   enzyme: 7,8-dihydromonapterin aldolase [Arabidopsis thaliana], encoded by AT3G11750; evidence: PMID 15165863, 15107504. Note: The dihydroneopterin aldolase (DHNA) gene from Arabidopsis thaliana was located in the genome based on sequence similarity to a bacterial DHNA. The FOLB1 gene was expressed in E. coli. The enzyme was purified to homogeneity and crystallized to characterize its three-dimensional structure. The structural features revealed differences in both the reaction mechanism and overall fold of the enzyme indicating that the DHNA of Arabidopsis represents a new class of aldolases. The enzyme forms a D(4)-symmetric homooctamer and is related to substructures of dihydroneopterin triphosphate epimerase which sheds light on the cleavage and epimerization activities of this enzyme. In vitro experiments reveal that this protein, and the related FOLB2 protein (At5g62980), can both act as aldolases and epimerases using both DHN and DHM as substrates. The biological significance of DHM is less well-known, however, monapterin, the oxadized form of DHM has been detected in various plant tissues (see ).
